Docebenone
KEGG compound C01349
Also called: AA861

Properties
Formula: C21H26O3
Exact mass: 326.1882
Mol weight: 326.4293

Classification
Lipids > FA  Fatty acyls > FA05 Fatty alcohols

Comment
Same as: D03882

Cross-references
CAS: 80809-81-0
PubChem: 4554
ChEBI: 2340
LIPIDMAPS: LMFA05000652
NIKKAJI: J20.558C
